LY3214996
Mus musculus, Comparative Toxicogenomics Database, MeSH C000719760

Interactions in context:
- LY3214996 inhibits the reaction [nivalenol results in increased secretion of TNF protein] (PMID 38616237)

Effects on cell and tissue processes:
- LY3214996 inhibits the reaction [[nivalenol affects cytokine production] which results in increased secretion of TNF protein], in Dendritic Cells, Cell Line (PMID 38616237)
- LY3214996 inhibits the reaction [[nivalenol affects cytokine production] which results in increased secretion of TNF protein], in RAW 264.7 Cells (PMID 38616237)
